1-Alkenylglycerophosphocholine (cpd02749) in ModelSEED biochemistry

formula C10H21NO6PR, charge 0, mass 283.0; SMILES */C=C\OC[C@@H](O)COP(=O)([O-])OCC[N+](C)(C)C

Synonyms: 1-(1-Alkenyl)-sn-glycero-3-phosphocholine; 1-(1-alkenyl)-sn-glycero-3-phosphocholine; 1-Alkenyl-sn-glycero-3-phosphocholine; 1-O-(1Z-alkenyl)-sn-glycero-3-phosphocholine; 1-O-(Z)-alk-1-enyl-sn-glycero-3-phosphocholine; 1-O-Alk-1-enyl-glycero-3-phosphocholine; CPD-563; a 1-(1-alkenyl)-sn-glycero-3-phosphocholine

KEGG C04517; MetaCyc CPD-563; ChEBI 77287

Formed in:
- H2O + Plasmenylcholine <=> 1-Alkenylglycerophosphocholine + Alkanate (rxn06312, EC 3.1.1.4)
- H2O + Plasmenylcholine <=> Carboxylic acid + 1-Alkenylglycerophosphocholine (rxn11977, EC 3.1.1.4)
- H2O + Plasmenylcholine <=> 1-Alkenylglycerophosphocholine + Fatty acid (rxn39378)
- H2O + PLASMENYLCHOLINE <=> 1-Alkenylglycerophosphocholine + Fatty-Acids (rxn41459, EC 3.1.1.4)
- H2O + 1-O-(1Z-alkenyl)-2-acyl-sn-glycero-3-phosphocholine <=> Carboxylic acid + 1-Alkenylglycerophosphocholine (rxn51848)
Consumed in:
- H2O + 1-Alkenylglycerophosphocholine <=> H+ + Glycerophosphocholine + Alkenate (rxn03102, EC 3.1.1.5)
- H2O + 1-Alkenylglycerophosphocholine <=> Glycerophosphocholine + RCHO (rxn06232, EC 3.3.2.2)
- 1-Alkenylglycerophosphocholine + Acyl-CoA <=> CoA + Plasmenylcholine (rxn06313, EC 2.3.1.104, 2.3.1.25)
- 1-Alkenylglycerophosphocholine + ACYL-COA <=> CoA + PLASMENYLCHOLINE (rxn17448, EC 2.3.1.104, 2.3.1.25)
- H2O + 1-Alkenylglycerophosphocholine <=> Glycerophosphocholine + Aldehydes (rxn18022, EC 3.3.2.2)
- H2O + 1-Alkenylglycerophosphocholine <=> H+ + Choline + 1-Alkenyl-phosphoglycerol (rxn40531, EC 3.1.4.39)
- H2O + 1-Alkenylglycerophosphocholine <=> H+ + Phosphocholine + 1-Alkenyl-glycerol (rxn43999)
- H2O + 1-Alkenylglycerophosphocholine <=> Glycerophosphocholine + Fatty-Aldehydes (rxn46875)
- 1-Alkenylglycerophosphocholine + an acyl-CoA <=> CoA + 1-O-(1Z-alkenyl)-2-acyl-sn-glycero-3-phosphocholine (rxn48614)
- H2O + 1-Alkenylglycerophosphocholine <=> Glycerophosphocholine + a 2,3-saturated aldehyde (rxn49486)
- Oleoyl-CoA + 1-Alkenylglycerophosphocholine <=> CoA + 1-O-(1Z)-alkenyl-2-(9Z)-octadecenoyl-sn-glycero-3-phosphocholine (rxn50690)
- Acetyl-CoA + 1-Alkenylglycerophosphocholine <=> CoA + 1-O-(1Z)-alkenyl-2-acetyl-sn-glycero-3-phosphocholine (rxn50708)
- Palmitoyl-CoA + 1-Alkenylglycerophosphocholine <=> CoA + 1-O-(1Z)-alkenyl-2-hexadecanoyl-sn-glycero-3-phosphocholine (rxn50730)
- H2O + 1-Alkenylglycerophosphocholine <=> H+ + Choline + 1-(1-Alkenyl)-sn-glycero-3-phosphate (rxn51408)